Pathway: lipopolysaccharide biosynthesis
Organism: Rickettsia canadensis (strain McKiel)

Class: Bacterial outer membrane biogenesis

Member: 2-dehydro-3-deoxyphosphooctonate aldolase, gene kdsA (A1E_00290), UniProt A8EXC8, EC 2.5.1.55
  D-arabinose 5-phosphate + phosphoenolpyruvate + H2O = 3-deoxy-alpha-D-manno-2-octulosonate-8-phosphate + phosphate [RHEA:14053]
  Location: Cytoplasm
  Evidence for the pathway: by sequence model
Member: 3-deoxy-manno-octulosonate cytidylyltransferase, gene kdsB (A1E_03515), UniProt A8EZ55, EC 2.7.7.38
  3-deoxy-alpha-D-manno-oct-2-ulosonate + CTP = CMP-3-deoxy-beta-D-manno-octulosonate + diphosphate [RHEA:23448]
  Location: Cytoplasm
  Evidence for the pathway: by sequence model
